Caspase-7 complex
Organism: Homo sapiens
Complex Portal accession: CPX-2862
Also called: Active Caspase-7; Active CASP7; Caspase-7 tetramer; Casp7 tetramer
Assembly: Heterotetramer

A cysteine protease complex of the executioner Caspase group that specifically cleaves substrates with an aspartic acid residue at position P1 and has a preferred cleavage sequence of Asp-Glu-Val-Asp-|-. Once activated by Caspase-8 (CPX-975) or Caspase-9 (CPX-991 or CPX-3762), Caspase-7 leads to apoptosis and inflammation by cleaving sterol regulatory element binding proteins (SREBPs). Proteolytically cleaves poly[ADP-ribose] polymerase 1 (PARP1, P09874) at a '216-Asp-|-Gly-217' bond. Increased Caspase-7 expression correlates with excessive neuronal cell death in neurodegenerative disorders such as Alzheimer's disease and Huntington disease. Single nucleotide polymorphisms (SNPs) in the Caspase-7 gene have been linked with rheumatoid arthritis (K249R mutation) and Insulin-Dependent Diabetes Mellitus (D251E mutation).

Properties: Heterotetramer that consists of two anti-parallel arranged heterodimers, each one formed by a 20 kDa (p20) and a 11 kDa (p11) subunit. Two heterodimers are arranged side by side in the opposite orientation to form a central 12 stranded b-sheet surrounded by 10 alpha helices. Activation is achieved by dimerisation of each of the proteolytically cleaved protomers.

Gene Ontology: cysteine-type endopeptidase activity (GO:0004197); caspase complex (GO:0008303); positive regulation of apoptotic process (GO:0043065); extrinsic apoptotic signaling pathway (GO:0097191); intrinsic apoptotic signaling pathway (GO:0097193); inflammatory response (GO:0006954); nucleus (GO:0005634); cytoplasm (GO:0005737)

Components:
CASP7 processed chain (Caspase-7, UniProt P55210-PRO_0000004617), 2 copies
CASP7 processed chain (Caspase-7, UniProt P55210-PRO_0000004619), 2 copies

Disease: Huntington disease [MONDO:0007739]: Huntington disease (HD) is a rare neurodegenerative disorder of the central nervous system characterized by unwanted choreatic movements, behavioral and psychiatric disturbances and dementia.; Alzheimer's disease [MONDO:0004975]: A dementia that results in progressive memory loss, impaired thinking, disorientation, and changes in personality and mood starting in late middle age and leads in advanced cases to a profound decline in cognitive and physical functioning and is marked histologically by the degeneration of brain neurons especially in the cerebral cortex and by the presence of neurofibrillary tangles and plaques containing beta-amyloid. It is characterized by memory lapses, confusion, emotional instability and progressive loss of mental ability.; Rheumatoid arthritis [EFO:0000685]: Rheumatoid arthritis is a rheumatologic disorder described as an autoimmune disease that is usually a chronic disease and is characterized especially by pain, stiffness, inflammation, swelling, and sometimes destruction of joints.; Type I diabetes mellitus [MONDO:0005147]: An autoimmune disease of endocrine system and is_a diabetes mellitus that results from autoimmune destruction of insulin-producing beta cells of the pancreas. Diabetes mellitus characterized by insulin deficiency, sudden onset, severe hyperglycemia, rapid progression to ketoacidosis, and death unless treated with insulin. The disease may occur at any age, but is most common in childhood or adolescence.; Sepsis [HP:0100806]: The presence of pathogenic microorganisms in the blood stream causing a rapidly progressing systemic reaction that may lead to shock. Symptoms include fever, chills, tachycardia, and increased respiratory rate. It is a medical emergency that requires urgent medical attention.
EC: 3.4.22.60
Reactome: R-HSA-351937, R-HSA-6804362, R-HSA-6804359, R-HSA-6804324, R-HSA-141643
PDB structures: 1f1j, 1k86, 1shj, 1shl, 2ql7, 2ql9, 2qlb, 2qlf, 2qlj, 3h1p, 3ibc, 3ibf, 4fdl, 4fea, 4hq0, 4hqr, 4jj8, 4zvo, 4zvp, 4zvq, 4zvr, 4zvs, 4zvt, 4zvu, 5ic6
Evidence: physical interaction evidence used in manual assertion (ECO:0000353); wwpdb:2ql5
References: PMID 19782763, PMID 11701129